# dXTP
KEGG compound C01348

Properties:
* Formula: C10H15N4O14P3
* Exact mass: 507.9798
* Mol weight: 508.1658

Cross-references:
* PubChem: 4553
* ChEBI: 10535
